Relations of Homo sapiens GOLGA8F in Comparative Toxicogenomics Database, through Pathway Commons

GOLGA8F is affected by folic acid [PMID 21867686]; polychlorobiphenyl [PMID 21334430].